Poly(A) RNA polymerase GLD2 (gene PAPD4, UniProt Q6PIY7, HMDBP11749, locus 5q14.1); also called hGLD-2, PAP-associated domain-containing protein 4, Terminal uridylyltransferase 2, TUTase 2

Organism: Homo sapiens
EC: 2.7.7.19
Specific function: Cytoplasmic poly(A) RNA polymerase that adds successive AMP monomers to the 3'-end of specific RNAs, forming a poly(A) tail. In contrast to the canonical nuclear poly(A) RNA polymerase, it only adds poly(A) to selected cytoplasmic mRNAs. Does not play a role in replication-dependent histone mRNA degradation.

Associated metabolites
Adenosine triphosphate; Pyrophosphate

Gene Ontology
Biological process: histone mRNA catabolic process; RNA polyadenylation; mRNA processing
Cellular component: nuclear RNA-directed RNA polymerase complex; cytoplasm
Molecular function: ATP binding; polynucleotide adenylyltransferase activity; metal ion binding